MNXR169550: flavodoxin--NADP(+) reductase

Reaction: reduced [flavodoxin] (MNXM1090175) + NADP(+) (MNXM5) = oxidized [flavodoxin] (MNXM1090176) + NADPH (MNXM738702)
Not balanced or not checked.
Compounds:
- reduced [flavodoxin] (MNXM1090175; rheaG:10622)
- NADP(+) (MNXM5; chebi:58349), C21H25N7O17P3, charge -3, SMILES NC(=O)C1=CC=C[N+]([C@@H]2O[C@H](COP(=O)([O-])OP(=O)([O-])OC[C@H]3O[C@@H](N4C=NC5=C4N=CN=C5N)[C@H](OP(=O)([O-])[O-])[C@@H]3O)[C@@H](O)[C@H]2O)=C1
- oxidized [flavodoxin] (MNXM1090176; rheaG:10623)
- NADPH (MNXM738702; chebi:57783), C21H26N7O17P3, charge -4, SMILES NC(=O)C1=CN([C@@H]2O[C@H](COP(=O)([O-])OP(=O)([O-])OC[C@H]3O[C@@H](N4C=NC5=C4N=CN=C5N)[C@H](OP(=O)([O-])[O-])[C@@H]3O)[C@@H](O)[C@H]2O)C=CC1
EC numbers: 1.19.1.1 (flavodoxin--NADP(+) reductase)

The same reaction in each source database:
- Rhea 50756: reduced [flavodoxin] + NADP(+) = oxidized [flavodoxin] + NADPH + 2 H(+)
